Candidate Homo sapiens genes, from OCR of the figure and alias matching: TLR5, MYD88, IRAK4, IRAK2, IRAK3, TRAF6, TNF

Caption: MicroRNAs involved in the regulation of TLR5 signaling pathway in intestinal epithelium. TLR5: Toll-like receptor-5, TRAP: TNF Receptor-associated protein, MyD88: Myeloid differentiation primary response gene 88, IRAK: Interleukin:1 receptor-associated kinase, TRAF: TNF Receptor-associated factor, TAK1: Transforming growth factor beta-activated kinase-1, TAB: TAK1 binding protein, MAPK: Mitogen-activated protein kinase, IKKβ: IκB kinase beta, JNK: c-Jun N-terminal kinase, P38: p38 mitogen-activated protein kinase, AP-1: Activator protein-1, NF-κB: Nuclear factor kappa-light-chain enhancer of activated B cells, Increasing evidence suggests that certain miRNAs regulate TLR5 expression and function. miR-146a-5p inhibits inflammatory cytokine production by suppressing the IRAK-1 and TRAF6 pathway, which transduces TLR5 signaling, thus reducing intestinal epithelial inflammation. It also suppresses TLR5 responses induced by flagellin, aiding in the development of tolerance to commensal bacteria and appropriate immune responses. MiR-27a-5p is involved in intestinal inflammation regulation by modulating inflammatory pathways and stabilizing inflammation through negative feedback. In the Caco-2 cell model, flagellin stimulation significantly increases miR-27a-5p expression
Paper: MicroRNAs as Key Modulators of Intestinal Barrier Function: Pattern Recognition Receptors, Epithelial Junctional Complexes, and Therapeutic Approaches. Rezzan Sevim, et al. Dig Dis Sci. 2025 Jun 21;70(10). PMC12531326, F4
Pathway figure: MicroRNAs involved in the regulation of TLR5 signaling pathway in intestinal epithelium
